Organisms with evidence: Solanum lycopersicum
Source: PlantCyc 17.0

Reactions in order:
1. UDP-α-D-glucose + guaiacol => guaiacol O-β-D-glucopyranoside + UDP + H+ (EC 2.4.1)
   no enzyme is linked to this step in the database
2. UDP-α-D-xylose + guaiacol O-β-D-glucopyranoside => guaiacol O-β-D-xylopyranosyl-(1->6)-O-β-D-glucopyranoside + UDP + H+ (EC 2.4.1)
   no enzyme is linked to this step in the database
3. guaiacol O-β-D-xylopyranosyl-(1->6)-O-β-D-glucopyranoside + UDP-α-D-glucose => guaiacol 2-O-β-D-glucopyranosyl-(1-> 2)-[O-β-D-xylopyranosyl-(1-> 6)]-O-β-D-glucopyranoside + UDP + H+ (EC 2.4.1)
   enzyme: guaiacol β-primeveroside 2-O-glucosyltransferase [Solanum lycopersicum], encoded by NSGT1; evidence: PMID 23956261. Note: A combinatorial approach including complementary metabolomics, trait locus mapping, tomato genome sequence data and untargeted gene expression analysis allowed the identification of the gene NSGT1 presumably encoding for a phenylpropanoid volatile diglycoside glucosyltransferase in Solanum lycopersicum. In essence, NSGT1 was identified by comparative sequence analysis, also referred to as next-generation transcript sequencing, of 'smoky' versus 'non-smoky' tomato plants. 'Smoky' plants are characterized by the release of volatiles causing the 'smoky' property whereas the 'non-smoky' plants did not release such volatiles by forming respective triglycosides resistant against deglycosylation. Sequence analysis with glycosyltransferases known to catalyze similar reactions of glycosylating phenylpropanoid volatiles (PhP-V) revealed the affiliation of NSGT1 to the glycoside glycosyltransferase (GGT) clade which is characterized by enzymes involved in the extension of the glycosidic side chain but not in the glycosylation of aglycones. The expression of NSGT1 was well correlated with the glycosylation pattern in tomato fruits. The gene NSGT1 was recombinant expressed in E. coli and purified to homogeneity. Biochemical assays with crude recombinant protein extracts were used to determine the substrate specificity of the protein. The phenylpropanoid volatile diglycoside glucosyltransferase (NSGT1) was able to glucosylate phenylpropanoid volatile diglycosides such as guaiacol O-β-D-xylopyranosyl-(1->6)-O-β-D-glucopyranoside, methylsalicylate O-β-D-xylopyranosyl-(1->6)-O-β-D-glucopyranoside and eugenol O-β-D-xylopyranosyl-(1->6)-O-β-D-glucopyranoside forming the triglycosides guaiacol 2-O-β-D-glucopyranosyl-(1 -> 2)-[O-β-D-xylopyranosyl-(1 -> 6)]-O-β-D-glucopyranoside, methylsalicylate 2-O-β-D-glucopyranosyl-(1 -> 2)-[O-β-D-xylopyranosyl-(1 -> 6)]-O-β-D-glucopyranoside and eugenol 2-O-β-D-glucopyranosyl-(1 -> 2)-[O-β-D-xylopyranosyl-(1 -> 6)]-O-β-D-glucopyranoside, respectively. No activity was observed when the respective aglycones were added to the assay. Both substrate PhP-V diglycosides and their corresponding triglycoside products had been identified in the metabolic profile of 'non-smoky' tomato plants. In addition, the molecular function of the NSGT1 encoded PhP-V diglycoside glucosyltransferase was further confirmed in in vivo experiments replacing the nonfunctional nsgt1 in 'smoky' tomato plants with a copy of the functional NSGT1 gene ('non-smoky'), which changed the metabolic profile of the 'smoky' plant to 'non-smoky' plant with no release of corresponding volatiles. Moreover, a sensory panel corroborated the loss of the 'smoky' attribute in transformed 'smoky' tomato plants overexpressing NSGT1.
4. UDP-α-D-glucose + methylsalicylate => methylsalicylate-2-O-β-D-glucoside + UDP + H+ (EC 2.4.1)
   no enzyme is linked to this step in the database
5. UDP-α-D-xylose + methylsalicylate-2-O-β-D-glucoside => methylsalicylate O-β-D-xylopyranosyl-(1->6)-O-β-D-glucopyranoside + UDP + H+ (EC 2.4.1)
   no enzyme is linked to this step in the database
6. methylsalicylate O-β-D-xylopyranosyl-(1->6)-O-β-D-glucopyranoside + UDP-α-D-glucose => methylsalicylate 2-O-β-D-glucopyranosyl-(1-> 2)-[O-β-D-xylopyranosyl-(1-> 6)]-O-β-D-glucopyranoside + UDP + H+ (EC 2.4.1)
   enzyme: methylsalicylate β-primeveroside 2-O-glucosyltransferase [Solanum lycopersicum], encoded by NSGT1; evidence: PMID 23956261. Note: A combinatorial approach including complementary metabolomics, trait locus mapping, tomato genome sequence data and untargeted gene expression analysis allowed the identification of the gene NSGT1 presumably encoding for a phenylpropanoid volatile diglycoside glucosyltransferase in Solanum lycopersicum. In essence, NSGT1 was identified by comparative sequence analysis, also referred to as next-generation transcript sequencing, of 'smoky' versus 'non-smoky' tomato plants. 'Smoky' plants are characterized by the release of volatiles causing the 'smoky' property whereas the 'non-smoky' plants did not release such volatiles by forming respective triglycosides resistant against deglycosylation. Sequence analysis with glycosyltransferases known to catalyze similar reactions of glycosylating phenylpropanoid volatiles (PhP-V) revealed the affiliation of NSGT1 to the glycoside glycosyltransferase (GGT) clade which is characterized by enzymes involved in the extension of the glycosidic side chain but not in the glycosylation of aglycones. The expression of NSGT1 was well correlated with the glycosylation pattern in tomato fruits. The gene NSGT1 was recombinant expressed in E. coli and purified to homogeneity. Biochemical assays with crude recombinant protein extracts were used to determine the substrate specificity of the protein. The phenylpropanoid volatile diglycoside glucosyltransferase (NSGT1) was able to glucosylate phenylpropanoid volatile diglycosides such as guaiacol O-β-D-xylopyranosyl-(1->6)-O-β-D-glucopyranoside, methylsalicylate O-β-D-xylopyranosyl-(1->6)-O-β-D-glucopyranoside and eugenol O-β-D-xylopyranosyl-(1->6)-O-β-D-glucopyranoside forming the triglycosides guaiacol 2-O-β-D-glucopyranosyl-(1 -> 2)-[O-β-D-xylopyranosyl-(1 -> 6)]-O-β-D-glucopyranoside, methylsalicylate 2-O-β-D-glucopyranosyl-(1 -> 2)-[O-β-D-xylopyranosyl-(1 -> 6)]-O-β-D-glucopyranoside and eugenol 2-O-β-D-glucopyranosyl-(1 -> 2)-[O-β-D-xylopyranosyl-(1 -> 6)]-O-β-D-glucopyranoside, respectively. No activity was observed when the respective aglycones were added to the assay. Both substrate PhP-V diglycosides and their corresponding triglycoside products had been identified in the metabolic profile of 'non-smoky' tomato plants. In addition, the molecular function of the NSGT1 encoded PhP-V diglycoside glucosyltransferase was further confirmed in in vivo experiments replacing the nonfunctional nsgt1 in 'smoky' tomato plants with a copy of the functional NSGT1 gene ('non-smoky'), which changed the metabolic profile of the 'smoky' plant to 'non-smoky' plant with no release of corresponding volatiles. Moreover, a sensory panel corroborated the loss of the 'smoky' attribute in transformed 'smoky' tomato plants overexpressing NSGT1.
7. UDP-α-D-glucose + eugenol => eugenyl-O-β-D-glucopyranoside + UDP + H+ (EC 2.4.1)
   no enzyme is linked to this step in the database
8. UDP-α-D-xylose + eugenyl-O-β-D-glucopyranoside => eugenol β-primeveroside + UDP + H+ (EC 2.4.1)
   no enzyme is linked to this step in the database
9. eugenol β-primeveroside + UDP-α-D-glucose => eugenol 2-O-β-D-glucopyranosyl-(1-> 2)-[O-β-D-xylopyranosyl-(1-> 6)]-O-β-D-glucopyranoside + UDP + H+ (EC 2.4.1)
   enzyme: eugenol β-primeveroside 2-O-glucosyltransferase [Solanum lycopersicum], encoded by NSGT1; evidence: PMID 23956261. Note: A combinatorial approach including complementary metabolomics, trait locus mapping, tomato genome sequence data and untargeted gene expression analysis allowed the identification of the gene NSGT1 presumably encoding for a phenylpropanoid volatile diglycoside glucosyltransferase in Solanum lycopersicum. In essence, NSGT1 was identified by comparative sequence analysis, also referred to as next-generation transcript sequencing, of 'smoky' versus 'non-smoky' tomato plants. 'Smoky' plants are characterized by the release of volatiles causing the 'smoky' property whereas the 'non-smoky' plants did not release such volatiles by forming respective triglycosides resistant against deglycosylation. Sequence analysis with glycosyltransferases known to catalyze similar reactions of glycosylating phenylpropanoid volatiles (PhP-V) revealed the affiliation of NSGT1 to the glycoside glycosyltransferase (GGT) clade which is characterized by enzymes involved in the extension of the glycosidic side chain but not in the glycosylation of aglycones. The expression of NSGT1 was well correlated with the glycosylation pattern in tomato fruits. The gene NSGT1 was recombinant expressed in E. coli and purified to homogeneity. Biochemical assays with crude recombinant protein extracts were used to determine the substrate specificity of the protein. The phenylpropanoid volatile diglycoside glucosyltransferase (NSGT1) was able to glucosylate phenylpropanoid volatile diglycosides such as guaiacol O-β-D-xylopyranosyl-(1->6)-O-β-D-glucopyranoside, methylsalicylate O-β-D-xylopyranosyl-(1->6)-O-β-D-glucopyranoside and eugenol O-β-D-xylopyranosyl-(1->6)-O-β-D-glucopyranoside forming the triglycosides guaiacol 2-O-β-D-glucopyranosyl-(1 -> 2)-[O-β-D-xylopyranosyl-(1 -> 6)]-O-β-D-glucopyranoside, methylsalicylate 2-O-β-D-glucopyranosyl-(1 -> 2)-[O-β-D-xylopyranosyl-(1 -> 6)]-O-β-D-glucopyranoside and eugenol 2-O-β-D-glucopyranosyl-(1 -> 2)-[O-β-D-xylopyranosyl-(1 -> 6)]-O-β-D-glucopyranoside, respectively. No activity was observed when the respective aglycones were added to the assay. Both substrate PhP-V diglycosides and their corresponding triglycoside products had been identified in the metabolic profile of 'non-smoky' tomato plants. In addition, the molecular function of the NSGT1 encoded PhP-V diglycoside glucosyltransferase was further confirmed in in vivo experiments replacing the nonfunctional nsgt1 in 'smoky' tomato plants with a copy of the functional NSGT1 gene ('non-smoky'), which changed the metabolic profile of the 'smoky' plant to 'non-smoky' plant with no release of corresponding volatiles. Moreover, a sensory panel corroborated the loss of the 'smoky' attribute in transformed 'smoky' tomato plants overexpressing NSGT1.

Genes (1): NSGT1

This is the pathway phenylpropanoid volatiles glycoconjugation (tomato)

Identifier: PWY18C3-21
Pathway class: Metabolic Clusters; Phenylpropanoid Derivative Biosynthesis
Linked pathways: guaiacol -> guaiacol biosynthesis; methylsalicylate -> methylsalicylate biosynthesis; eugenol -> eugenol and isoeugenol biosynthesis
Expected taxonomic range: Solanaceae; Magnoliopsida
References: PMID 9881368, 22633806, 22677284, 19889876, 14690393, 17090925, 18052239, 15241472, 16669774, 21845280, 25088478, 17902628, 20014855, 24692651, 24446507, 20574729, 23956261

Summary:
Organic compound volatiles are main factors of aroma in fruits and vegetables. The cultivated tomato (Solanum lycopersicum) has been shown to biosynthesize more than 400 such compounds of which, however, only a small number exceed the olfactory threshold which is discernible by humans [PMID 9881368]. For the economically important crop tomato it has been shown that the composition of the volatiles released by tomato fruits influences the preference and, consequently, purchase behavior of consumers [PMID 22633806, 22677284]. Varieties of tomato effuse different amounts of an aroma referred to as 'smoky' which originates from the glycosidic cleavage of phenylpropanoid related diglycosides. Volatile aglycones conjugated with a hexosepentose moiety to give off the 'smoky' aroma are guaiacol [PMID 9881368] (see guaiacol biosynthesis) but also methylsalicylate (see methylsalicylate biosynthesis) and eugenol [PMID 19889876] (see eugenol and isoeugenol biosynthesis). Especially the release of guaiacol has been associated with the attribute 'smoky' from various food products [PMID 14690393, 17090925, 18052239] which can be determined by a number of methods amongst them the use of trained sensory panels [PMID 9881368]. Glycosylation of specialized metabolites is a major biochemical conversion observed in plants which confers properties such as better solubility, faster transport within cells, converting reactive to more inert compounds for storage, deactivation and detoxification of xenobiotica [PMID 15241472, 16669774]. Moreover, biological activities, taste, and color are also known to be associated with glycosylation of specialized metabolites in plants [PMID 21845280, 25088478]. Phenylpropanoid volatiles (PhP-V) have been found in tomato fruits as cleavable diglycosides and non-cleavable triglycosides [PMID 19889876]. In particular, the PhP-V digycosides guaiacol O-β-D-xylopyranosyl-(1->6)-O-β-D-glucopyranoside, methylsalicylate O-β-D-xylopyranosyl-(1->6)-O-β-D-glucopyranoside and eugenol O-β-D-xylopyranosyl-(1->6)-O-β-D-glucopyranoside and their non-volatile triglycoside counterparts guaiacol 2-O-β-D-glucopyranosyl-(1 -> 2)-[O-β-D-xylopyranosyl-(1 -> 6)]-O-β-D-glucopyranoside. methylsalicylate 2-O-β-D-glucopyranosyl-(1 -> 2)-[O-β-D-xylopyranosyl-(1 -> 6)]-O-β-D-glucopyranoside and eugenol 2-O-β-D-glucopyranosyl-(1 -> 2)-[O-β-D-xylopyranosyl-(1 -> 6)]-O-β-D-glucopyranoside have been identified there [PMID 20574729]. In tomato the amount of nonvolatile glycoconjugated phenylpropanoid compounds has been found to surpass the volatiles from the same compound class [PMID 17902628, 20014855]. The biochemistry which occurs during fruit ripening is very complex and much remains to be learned about the underlying physiology and molecular biology. Although progress has been made over time regarding the elucidation of pathways, genes and enzymes addressing valued traits in tomato [PMID 24446507] not much is known about glycosylated volatile biosynthetic pathways [PMID 24692651]. This pathway depicts the conversion of volatile phenylpropanoid diglycosides to their non-volatile phenylpropanoid triglycosid complements which is an important step towards control and manipulation of aroma traits in tomato. The catalyzing glucosyltransferase encoded by NSGT1 in Solanum lycopersicum was identified using a combinatorial approach including complementary metabolomics, trait locus mapping, tomato genome sequence data and untargeted gene expression analysis. The expression of NSGT1 was well correlated with the glycosylation pattern in tomato fruits and biochemical assays with crude recombinant protein extracts confirmed the substrate specificity of the protein to glucosylate phenylpropanoid volatile diglycosides forming the corresponding triglycosides responsible for the 'smoky' aroma of the fruits (respective compounds are specified above) [PMID 23956261].
